Relations of Homo sapiens TRIM27 in Comparative Toxicogenomics Database, through Pathway Commons
This database curates links between chemicals and genes. Its gene-to-gene pairs are inferred by rule, often only because both genes are linked to the same chemical, so the cited papers may not show a direct effect.

TRIM27 has its expression controlled by PPARA [PMID 19710929].
TRIM27 has its state changed by ABCC1 [PMID 12018890, 23052202, 26598702]; AQP9 [PMID 15336539, 16968895, 19100828, 23563754, 25953102, 26598702]; CSF3 [PMID 22940758, 26598702]; SLC2A1 [PMID 17064664, 26598702].
TRIM27 is affected by 1-fluoro-2,4-dinitrobenzene [PMID 23999411]; 4-(ethoxymethylene)-2-phenyloxazol-5-one [PMID 23999411]; Arsenic Trioxide [PMID 26598702]; CGP 52608 [PMID 28238834]; Delta(9)-tetrahydrocannabinol [PMID 29691375, 30283037]; Resveratrol [PMID 23557933]; Selenium [PMID 19244175]; Vitamin E [PMID 19244175]; benzo[a]pyrene [PMID 27901495]; benzo[a]pyrene diol epoxide I [PMID 19150397]; bisphenol A [PMID 33376534]; butanal [PMID 30002397]; cyclosporin A [PMID 20106945, 27989131]; doxorubicin [PMID 29803840]; heptanal [PMID 30002397]; hexanal [PMID 30002397]; ivermectin [PMID 32959892]; leflunomide [PMID 28988120]; methyl methanesulfonate [PMID 23649840]; nickel atom [PMID 23195993]; nonanal [PMID 30002397]; octanal [PMID 30002397]; paracetamol [PMID 21420995]; pentanal [PMID 30002397]; pirinixic acid [PMID 19710929].
TRIM27 is affected by propanal [PMID 30002397]; temozolomide [PMID 31758290]; trichostatin A [PMID 28542535]; valproic acid [PMID 23179753, 25979313].
TRIM27 is in a complex with RORA.